L-homocysteine biosynthesis in Burkholderia pseudomallei (strain K96243)

Class: Amino-acid biosynthesis

Sub-pathway: L-homocysteine from S-adenosyl-L-homocysteine
Step 1 of 1: Adenosylhomocysteinase, gene ahcY (BPSL3290), UniProt Q63PT2, EC 3.13.2.1
  S-adenosyl-L-homocysteine + H2O = L-homocysteine + adenosine [RHEA:21708]
  Cofactors: NAD(+)
  Location: Cytoplasm
  Function: May play a key role in the regulation of the intracellular concentration of adenosylhomocysteine.
  Evidence for the pathway: by sequence model
